Organism: Saccharomyces cerevisiae S288C
EC: 2.5.1.16
General function: Involved in catalytic activity
Specific function: S-adenosylmethioninamine + putrescine = 5'-S- methyl-5'-thioadenosine + spermidine

## Pathways
Glutathione metabolism (PW002395); beta-Alanine metabolism (PW002381); Arginine and proline metabolism (ec00330); Cysteine and methionine metabolism (ec00270); Glutathione metabolism (ec00480); beta-Alanine metabolism (ec00410)

## Reactions
Putrescine + S-Adenosylmethioninamine => hydron + 5'-Methylthioadenosine + Spermidine
Putrescine + S-Adenosylmethioninamine => Spermidine + hydron + 5'-Methylthioadenosine

## Metabolites
S-Adenosylmethioninamine; Putrescine; 5'-Methylthioadenosine; Spermidine; hydron

## Gene Ontology
Function: catalytic activity

## References
PMID 9073064, PMID 9169875

Protein: Spermidine synthase (SPE3, YPR069C, UniProt Q12074); also called SPDSY, Putrescine aminopropyltransferase